Automatic matches of the figure's words to Mus musculus gene names (unchecked): Eif4e, Tsc2, pr

Caption: Nerve regeneration is negatively regulated by AMPK. (A) The mTORC1 pathway inhibits cap-dependent mRNA degradation to increase transcription. Injury induces calcium influx to activate CaMKIIα/PSMC5 (26S proteasome subunit) pathway and degrades AMPK, resulting in mTORC1 pathway activation in axons. Decreased AMPK activation reduces cap-dependent mRNA degradation that is involved in axon regeneration. (B) Nerve injury impairs AMPK activation resulting in the upregulation of mTORC1 and c-jun pathways to enhance translation in Schwann cells. (C) AMPK activation inhibits axonal regeneration and Schwann cells-mediated re-myelination. AMPK, adenosine monophosphate-activated protein kinase. CaMKIIα, Ca2+/calmodulin-dependent protein kinase II α. elF4E, eukaryotic translation initiation factor. mTORC1, mammalian target of rapamycin complex 1. p4EBP, phosphorylated eukaryotic initiation factor-4E-binding protein. RAPTOR, regulatory protein associated with mTOR. TSC2, tuberous sclerosis complex 2.
Paper: Roles of AMPK and Its Downstream Signals in Pain Regulation. Shenglan Wang, et al. Life (Basel). 2021 Aug;11(8):836. PMC8401922, F4
Pathway figure: AMPK and Its Downstream Signals in Pain Regulation
